4-Sulfobenzoate
KEGG compound C02236
Also called: 4-Sulfobenzoic acid

Properties:
- Formula: C7H6O5S
- Exact mass: 201.9936
- Mol weight: 202.19

Reactions:
- 4-Sulfobenzoate + Oxygen + NADH + H+ <=> 3,4-Dihydroxybenzoate + Sulfite + NAD+ (R01636, EC 1.14.12.8)
- 4-Sulfobenzaldehyde + NAD+ + H2O <=> 4-Sulfobenzoate + NADH + H+ (R05272, EC 1.2.1.62)

Pathways:
- Toluene degradation (map00623)
- Microbial metabolism in diverse environments (map01120)
- Degradation of aromatic compounds (map01220)

Cross-references:
- CAS: 636-78-2
- PubChem: 5300
- NIKKAJI: J135.893F
